Ortholog: POU domain transcription factor, class 3
KEGG ortholog K09365
Symbol: POU3F, OTF

Diseases:
* Deafness, X-linked (H01209)
* Snijders Blok-Fisher syndrome (H02387)

Functional classification:
* KEGG Orthology (KO) > Brite Hierarchies > Protein families: genetic information processing > Transcription factors
* Transcription factors > Eukaryotic type > Helix-turn-helix > Homeo domain POU

Genes in model organisms:
* Homo sapiens (human): POU3F1, POU3F2, POU3F3, POU3F4
* Mus musculus (house mouse): Pou3f1, Pou3f2, Pou3f3, Pou3f4
* Drosophila melanogaster (fruit fly): vvl
* Caenorhabditis elegans (nematode): ceh-6
* Rattus norvegicus (rat): Pou3f3, Pou3f1, Pou3f2, Pou3f4
* Danio rerio (zebrafish): pou3f3b, pou3f3a, pou3f2b, pou3f1, pou3f2a

References:
* Hara Y et al. Structure and evolution of four POU domain genes expressed in mouse brain. Proc Natl Acad Sci U S A 89:3280-4 (1992) PMID:1565620
